# alpha-N-dichloroacetyl-p-aminophenylserinol,acceptor:oxygen oxidoreductase (N-hydroxylating)
KEGG reaction R12674

Equation:
alpha-N-Dichloroacetyl-p-aminophenylserinol + Reduced acceptor + 2 Oxygen <=> Chloramphenicol + Acceptor + 2 H2O

Compounds:
* H2O (C00001, H2O)
* Oxygen (C00007, O2)
* Acceptor (C00028)
* Reduced acceptor (C00030)
* Chloramphenicol (C00918, C11H12Cl2N2O5)
* alpha-N-Dichloroacetyl-p-aminophenylserinol (C22323, C11H14Cl2N2O3)

Enzymes:
* alpha-N-dichloroacetyl-p-aminophenylserinol N-oxygenase (EC 1.14.99.67)
